SPIKE map: Hearing and Vision Proteins (part 3 of 4)

Organism: Homo sapiens

The genes related to Usher syndrome may shed light on proteins that play important roles in normal hearing, as well as in vision. Those proteins function in the development and maintenance of hair cells, the sensory cells in the inner ear, as well as in determining the structure and function of the sensory cells in the retina, the rods and cones. In some cases, the exact role of these genes in hearing and vision is unknown. Most of the mutations responsible for Usher syndrome lead to a loss of hair cells in the inner ear and a gradual loss of rods and cones in the retina. Mutations in Usher (USH) genes cause degeneration of these sensory cells, leading to visual and acoustic-vestibular deficits in humans. Several of the affected genes involved in Usher syndrome have been identified, including MY07A, USH1C, CDH23, PCDH15, SANS and others. In addition, many other proteins, not related to USH, are known to be expressed and to have roles in the ear as well as in the eye. These genes are implicated in all cell functions, e.g., the SIX1 pathway is involved in development, the BCL family has a role in DNA repair, the Tp53 and CASP networks are related to apoptosis. The HEarSpike map of hearing and vision shows interactions between proteins expressed both in the ear and in the eye.

269. Regulation_of_MIR18B_on_CDKN1A_using_N/A: NonActive_CDKN1A => Active_CDKN1A
   inhibitor: Active_MIR18B
270. Regulation_of_MIR20B_on_CDKN1A_using_N/A: NonActive_CDKN1A => Active_CDKN1A
   inhibitor: Active_MIR20B
271. Regulation_of_MIR106A_on_CDKN1A_using_N/A: NonActive_CDKN1A => Active_CDKN1A
   inhibitor: Active_MIR106A
272. Regulation_of_MIR20A_on_CDKN1A_using_N/A: NonActive_CDKN1A => Active_CDKN1A
   inhibitor: Active_MIR20A
273. Regulation_of_MIR93_on_CDKN1A_using_N/A: NonActive_CDKN1A => Active_CDKN1A
   inhibitor: Active_MIR93
274. Regulation_of_MIR106B_on_CDKN1A_using_N/A: NonActive_CDKN1A => Active_CDKN1A
   inhibitor: Active_MIR106B
275. Regulation_of_MIR17_on_CDKN1A_using_N/A: NonActive_CDKN1A => Active_CDKN1A
   inhibitor: Active_MIR17
276. Regulation_of_MIR7-3_on_EGFR_using_N/A: NonActive_EGFR => Active_EGFR
   inhibitor: Active_MIR7-3
277. Regulation_of_MIR7-2_on_EGFR_using_N/A: NonActive_EGFR => Active_EGFR
   inhibitor: Active_MIR7-2
278. Regulation_of_MIR7-1_on_EGFR_using_N/A: NonActive_EGFR => Active_EGFR
   inhibitor: Active_MIR7-1
279. Regulation_of_MIR29B1_on_YY1_using_N/A: NonActive_YY1 => Active_YY1
   inhibitor: Active_MIR29B1
280. Regulation_of_MIR29B2_on_YY1_using_N/A: NonActive_YY1 => Active_YY1
   inhibitor: Active_MIR29B2
281. Regulation_of_MIR29C_on_YY1_using_N/A: NonActive_YY1 => Active_YY1
   inhibitor: Active_MIR29C
282. Regulation_of_MIR29A_on_YY1_using_N/A: NonActive_YY1 => Active_YY1
   inhibitor: Active_MIR29A
283. Regulation_of_AKT1_on_FOXO1_using_Phosphorylation (phosphorylation): NonActive_FOXO1 => Active_FOXO1
   catalyst: Active_AKT1
284. Regulation_of_AKT1_on_FOXO3_using_Phosphorylation (phosphorylation): NonActive_FOXO3 => Active_FOXO3
   catalyst: Active_AKT1
285. Regulation_of_AKT1_on_FOXO4_using_Phosphorylation (phosphorylation): NonActive_FOXO4 => Active_FOXO4
   catalyst: Active_AKT1
286. Regulation_of_MAPK1_on_RUNX1_using_Phosphorylation (phosphorylation): NonActive_RUNX1 => Active_RUNX1
   catalyst: Active_MAPK1
287. Regulation_of_MAPK3_on_RUNX1_using_Phosphorylation (phosphorylation): NonActive_RUNX1 => Active_RUNX1
   catalyst: Active_MAPK3
288. Regulation_of_MAPK4_on_RUNX1_using_Phosphorylation (phosphorylation): NonActive_RUNX1 => Active_RUNX1
   catalyst: Active_MAPK4
289. Regulation_of_MAPK6_on_RUNX1_using_Phosphorylation (phosphorylation): NonActive_RUNX1 => Active_RUNX1
   catalyst: Active_MAPK6
290. Regulation_of_MAPK7_on_RUNX1_using_Phosphorylation (phosphorylation): NonActive_RUNX1 => Active_RUNX1
   catalyst: Active_MAPK7
291. Regulation_of_ESR1_on_FOXO1_using_Physical Interaction (conformational transition): NonActive_FOXO1 => Active_FOXO1
   inhibitor: Active_ESR1
292. Regulation_of_ESR1_on_FOXO3_using_Physical Interaction (conformational transition): NonActive_FOXO3 => Active_FOXO3
   inhibitor: Active_ESR1
293. Regulation_of_ESR1_on_FOXO4_using_Physical Interaction (conformational transition): NonActive_FOXO4 => Active_FOXO4
   inhibitor: Active_ESR1
294. Regulation_of_MIR9-2_on_FOXG1_using_N/A: NonActive_FOXG1 => Active_FOXG1
   inhibitor: Active_MIR9-2
295. Regulation_of_MIR9-1_on_FOXG1_using_N/A: NonActive_FOXG1 => Active_FOXG1
   inhibitor: Active_MIR9-1
296. Regulation_of_MIR9-3_on_FOXG1_using_N/A: NonActive_FOXG1 => Active_FOXG1
   inhibitor: Active_MIR9-3
297. Regulation_of_AR_on_FOXO1_using_Physical Interaction (conformational transition): NonActive_FOXO1 => Active_FOXO1
   inhibitor: Active_AR
298. Regulation_of_AR_on_FOXO3_using_Physical Interaction (conformational transition): NonActive_FOXO3 => Active_FOXO3
   inhibitor: Active_AR
299. Regulation_of_AR_on_FOXO4_using_Physical Interaction (conformational transition): NonActive_FOXO4 => Active_FOXO4
   inhibitor: Active_AR
300. Regulation_of_NAIP_on_CASP3_using_Physical Interaction (conformational transition): NonActive_CASP3 => Active_CASP3
   inhibitor: Active_NAIP
301. Regulation_of_BIRC2_on_CASP3_using_Physical Interaction (conformational transition): NonActive_CASP3 => Active_CASP3
   inhibitor: Active_BIRC2
302. Regulation_of_BIRC3_on_CASP3_using_Physical Interaction (conformational transition): NonActive_CASP3 => Active_CASP3
   inhibitor: Active_BIRC3
303. Regulation_of_XIAP_on_CASP3_using_Physical Interaction (conformational transition): NonActive_CASP3 => Active_CASP3
   inhibitor: Active_XIAP
304. Regulation_of_BIRC5_on_CASP3_using_Physical Interaction (conformational transition): NonActive_CASP3 => Active_CASP3
   inhibitor: Active_BIRC5
305. Regulation_of_BIRC6_on_CASP3_using_Physical Interaction (conformational transition): NonActive_CASP3 => Active_CASP3
   inhibitor: Active_BIRC6
306. Regulation_of_BIRC7_on_CASP3_using_Physical Interaction (conformational transition): NonActive_CASP3 => Active_CASP3
   inhibitor: Active_BIRC7
307. Regulation_of_BIRC8_on_CASP3_using_Physical Interaction (conformational transition): NonActive_CASP3 => Active_CASP3
   inhibitor: Active_BIRC8
308. Regulation_of_LEF1_on_CTNNB1_using_Physical Interaction (conformational transition): NonActive_CTNNB1 => Active_CTNNB1
   catalyst: Active_LEF1
309. Regulation_of_TCF7_on_CTNNB1_using_Physical Interaction (conformational transition): NonActive_CTNNB1 => Active_CTNNB1
   catalyst: Active_TCF7
310. Regulation_of_TCF7L1_on_CTNNB1_using_Physical Interaction (conformational transition): NonActive_CTNNB1 => Active_CTNNB1
   catalyst: Active_TCF7L1
311. Regulation_of_TCF7L2_on_CTNNB1_using_Physical Interaction (conformational transition): NonActive_CTNNB1 => Active_CTNNB1
   catalyst: Active_TCF7L2
312. Regulation_of_MIR9-2_on_PMP22_using_N/A: NonActive_PMP22 => Active_PMP22
   inhibitor: Active_MIR9-2
313. Regulation_of_MIR9-1_on_PMP22_using_N/A: NonActive_PMP22 => Active_PMP22
   inhibitor: Active_MIR9-1
314. Regulation_of_MIR9-3_on_PMP22_using_N/A: NonActive_PMP22 => Active_PMP22
   inhibitor: Active_MIR9-3
315. Regulation_of_NLK_on_LEF1_using_Phosphorylation (phosphorylation): NonActive_LEF1 => Active_LEF1
   inhibitor: Active_NLK
316. Regulation_of_NLK_on_TCF7_using_Phosphorylation (phosphorylation): NonActive_TCF7 => Active_TCF7
   inhibitor: Active_NLK
317. Regulation_of_NLK_on_TCF7L1_using_Phosphorylation (phosphorylation): NonActive_TCF7L1 => Active_TCF7L1
   inhibitor: Active_NLK
318. Regulation_of_NLK_on_TCF7L2_using_Phosphorylation (phosphorylation): NonActive_TCF7L2 => Active_TCF7L2
   inhibitor: Active_NLK
319. Regulation_of_DUSP1_on_MAPK8_using_Dephosphorylation (dephosphorylation): NonActive_MAPK8 => Active_MAPK8
   inhibitor: Active_DUSP1
320. Regulation_of_DUSP1_on_MAPK9_using_Dephosphorylation (dephosphorylation): NonActive_MAPK9 => Active_MAPK9
   inhibitor: Active_DUSP1
321. Regulation_of_DUSP1_on_MAPK10_using_Dephosphorylation (dephosphorylation): NonActive_MAPK10 => Active_MAPK10
   inhibitor: Active_DUSP1
322. Regulation_of_MAPK11_on_MAPKAPK2_using_Phosphorylation (phosphorylation): NonActive_MAPKAPK2 => Active_MAPKAPK2
   catalyst: Active_MAPK11
323. Regulation_of_MAPK12_on_MAPKAPK2_using_Phosphorylation (phosphorylation): NonActive_MAPKAPK2 => Active_MAPKAPK2
   catalyst: Active_MAPK12
324. Regulation_of_MAPK13_on_MAPKAPK2_using_Phosphorylation (phosphorylation): NonActive_MAPKAPK2 => Active_MAPKAPK2
   catalyst: Active_MAPK13
325. Regulation_of_MAPK14_on_MAPKAPK2_using_Phosphorylation (phosphorylation): NonActive_MAPKAPK2 => Active_MAPKAPK2
   catalyst: Active_MAPK14
326. Regulation_of_PAK7_on_MAP2K1_using_Phosphorylation (phosphorylation): NonActive_MAP2K1 => Active_MAP2K1
   catalyst: Active_PAK7
327. Regulation_of_PAK4_on_MAP2K1_using_Phosphorylation (phosphorylation): NonActive_MAP2K1 => Active_MAP2K1
   catalyst: Active_PAK4
328. Regulation_of_PAK1_on_MAP2K1_using_Phosphorylation (phosphorylation): NonActive_MAP2K1 => Active_MAP2K1
   catalyst: Active_PAK1
329. Regulation_of_PAK2_on_MAP2K1_using_Phosphorylation (phosphorylation): NonActive_MAP2K1 => Active_MAP2K1
   catalyst: Active_PAK2
330. Regulation_of_PAK6_on_MAP2K1_using_Phosphorylation (phosphorylation): NonActive_MAP2K1 => Active_MAP2K1
   catalyst: Active_PAK6
331. Regulation_of_PAK3_on_MAP2K1_using_Phosphorylation (phosphorylation): NonActive_MAP2K1 => Active_MAP2K1
   catalyst: Active_PAK3
332. Regulation_of_MAP2K2_on_MAPK1_using_Phosphorylation (phosphorylation): NonActive_MAPK1 => Active_MAPK1
   catalyst: Active_MAP2K2
333. Regulation_of_MAP2K2_on_MAPK4_using_Phosphorylation (phosphorylation): NonActive_MAPK4 => Active_MAPK4
   catalyst: Active_MAP2K2
334. Regulation_of_MAP2K2_on_MAPK6_using_Phosphorylation (phosphorylation): NonActive_MAPK6 => Active_MAPK6
   catalyst: Active_MAP2K2
335. Regulation_of_MAP2K2_on_MAPK7_using_Phosphorylation (phosphorylation): NonActive_MAPK7 => Active_MAPK7
   catalyst: Active_MAP2K2
336. Regulation_of_MAPK8_on_ATF2_using_Phosphorylation (phosphorylation): NonActive_ATF2 => Active_ATF2
   catalyst: Active_MAPK8
337. Regulation_of_MAPK9_on_ATF2_using_Phosphorylation (phosphorylation): NonActive_ATF2 => Active_ATF2
   catalyst: Active_MAPK9
338. Regulation_of_MAPK10_on_ATF2_using_Phosphorylation (phosphorylation): NonActive_ATF2 => Active_ATF2
   catalyst: Active_MAPK10
339. Regulation_of_MIR18A_on_STAT3_using_N/A: NonActive_STAT3 => Active_STAT3
   inhibitor: Active_MIR18A
340. Regulation_of_MIR18B_on_STAT3_using_N/A: NonActive_STAT3 => Active_STAT3
   inhibitor: Active_MIR18B
341. Regulation_of_MIR20B_on_STAT3_using_N/A: NonActive_STAT3 => Active_STAT3
   inhibitor: Active_MIR20B
342. Regulation_of_MIR106A_on_STAT3_using_N/A: NonActive_STAT3 => Active_STAT3
   inhibitor: Active_MIR106A
343. Regulation_of_MIR20A_on_STAT3_using_N/A: NonActive_STAT3 => Active_STAT3
   inhibitor: Active_MIR20A
344. Regulation_of_MIR93_on_STAT3_using_N/A: NonActive_STAT3 => Active_STAT3
   inhibitor: Active_MIR93
345. Regulation_of_MIR106B_on_STAT3_using_N/A: NonActive_STAT3 => Active_STAT3
   inhibitor: Active_MIR106B
346. Regulation_of_MIR17_on_STAT3_using_N/A: NonActive_STAT3 => Active_STAT3
   inhibitor: Active_MIR17
347. Regulation_of_MAPK8_on_TP53_using_Phosphorylation (phosphorylation): NonActive_TP53 => Active_TP53
   catalyst: Active_MAPK8
348. Regulation_of_MAPK9_on_TP53_using_Phosphorylation (phosphorylation): NonActive_TP53 => Active_TP53
   catalyst: Active_MAPK9
349. Regulation_of_MAPK10_on_TP53_using_Phosphorylation (phosphorylation): NonActive_TP53 => Active_TP53
   catalyst: Active_MAPK10
350. Regulation_of_MAP2K1_on_MAPK4_using_Phosphorylation (phosphorylation): NonActive_MAPK4 => Active_MAPK4
   catalyst: Active_MAP2K1
351. Regulation_of_MAP2K1_on_MAPK6_using_Phosphorylation (phosphorylation): NonActive_MAPK6 => Active_MAPK6
   catalyst: Active_MAP2K1
352. Regulation_of_MAP2K1_on_MAPK7_using_Phosphorylation (phosphorylation): NonActive_MAPK7 => Active_MAPK7
   catalyst: Active_MAP2K1
353. Regulation_of_MIR101-1_on_MCL1_using_N/A: NonActive_MCL1 => Active_MCL1
   inhibitor: Active_MIR101-1
354. Regulation_of_MIR101-2_on_MCL1_using_N/A: NonActive_MCL1 => Active_MCL1
   inhibitor: Active_MIR101-2
355. Regulation_of_MIR29B1_on_PMP22_using_N/A: NonActive_PMP22 => Active_PMP22
   inhibitor: Active_MIR29B1
356. Regulation_of_MIR29B2_on_PMP22_using_N/A: NonActive_PMP22 => Active_PMP22
   inhibitor: Active_MIR29B2
357. Regulation_of_MIR29C_on_PMP22_using_N/A: NonActive_PMP22 => Active_PMP22
   inhibitor: Active_MIR29C
358. Regulation_of_MIR29A_on_PMP22_using_N/A: NonActive_PMP22 => Active_PMP22
   inhibitor: Active_MIR29A
359. Regulation_of_MIR29B1_on_PIK3R1_using_N/A: NonActive_PIK3R1 => Active_PIK3R1
   inhibitor: Active_MIR29B1
360. Regulation_of_MIR29B2_on_PIK3R1_using_N/A: NonActive_PIK3R1 => Active_PIK3R1
   inhibitor: Active_MIR29B2
361. Regulation_of_MIR29C_on_PIK3R1_using_N/A: NonActive_PIK3R1 => Active_PIK3R1
   inhibitor: Active_MIR29C
362. Regulation_of_MIR29A_on_PIK3R1_using_N/A: NonActive_PIK3R1 => Active_PIK3R1
   inhibitor: Active_MIR29A
363. Regulation_of_MIR29B1_on_CDC42_using_N/A: NonActive_CDC42 => Active_CDC42
   inhibitor: Active_MIR29B1
364. Regulation_of_MIR29B2_on_CDC42_using_N/A: NonActive_CDC42 => Active_CDC42
   inhibitor: Active_MIR29B2
365. Regulation_of_MIR29C_on_CDC42_using_N/A: NonActive_CDC42 => Active_CDC42
   inhibitor: Active_MIR29C
366. Regulation_of_MIR29A_on_CDC42_using_N/A: NonActive_CDC42 => Active_CDC42
   inhibitor: Active_MIR29A
367. Regulation_of_MAPK11_on_ATF2_using_Phosphorylation (phosphorylation): NonActive_ATF2 => Active_ATF2
   catalyst: Active_MAPK11
368. Regulation_of_MAPK12_on_ATF2_using_Phosphorylation (phosphorylation): NonActive_ATF2 => Active_ATF2
   catalyst: Active_MAPK12
369. Regulation_of_MAPK13_on_ATF2_using_Phosphorylation (phosphorylation): NonActive_ATF2 => Active_ATF2
   catalyst: Active_MAPK13
370. Regulation_of_MAPK14_on_ATF2_using_Phosphorylation (phosphorylation): NonActive_ATF2 => Active_ATF2
   catalyst: Active_MAPK14
371. Regulation_of_MAPK1_on_TP53_using_Phosphorylation (phosphorylation): NonActive_TP53 => Active_TP53
   catalyst: Active_MAPK1
372. Regulation_of_MAPK3_on_TP53_using_Phosphorylation (phosphorylation): NonActive_TP53 => Active_TP53
   catalyst: Active_MAPK3
373. Regulation_of_MAPK4_on_TP53_using_Phosphorylation (phosphorylation): NonActive_TP53 => Active_TP53
   catalyst: Active_MAPK4
374. Regulation_of_MAPK6_on_TP53_using_Phosphorylation (phosphorylation): NonActive_TP53 => Active_TP53
   catalyst: Active_MAPK6
375. Regulation_of_MAPK7_on_TP53_using_Phosphorylation (phosphorylation): NonActive_TP53 => Active_TP53
   catalyst: Active_MAPK7
376. Regulation_of_MAPK11_on_ELK1_using_Phosphorylation (phosphorylation): NonActive_ELK1 => Active_ELK1
   catalyst: Active_MAPK11
377. Regulation_of_MAPK12_on_ELK1_using_Phosphorylation (phosphorylation): NonActive_ELK1 => Active_ELK1
   catalyst: Active_MAPK12
378. Regulation_of_MAPK13_on_ELK1_using_Phosphorylation (phosphorylation): NonActive_ELK1 => Active_ELK1
   catalyst: Active_MAPK13
379. Regulation_of_MAPK14_on_ELK1_using_Phosphorylation (phosphorylation): NonActive_ELK1 => Active_ELK1
   catalyst: Active_MAPK14
380. Regulation_of_MAPK1_on_ELK1_using_Phosphorylation (phosphorylation): NonActive_ELK1 => Active_ELK1
   catalyst: Active_MAPK1
381. Regulation_of_MAPK3_on_ELK1_using_Phosphorylation (phosphorylation): NonActive_ELK1 => Active_ELK1
   catalyst: Active_MAPK3
382. Regulation_of_MAPK4_on_ELK1_using_Phosphorylation (phosphorylation): NonActive_ELK1 => Active_ELK1
   catalyst: Active_MAPK4
383. Regulation_of_MAPK6_on_ELK1_using_Phosphorylation (phosphorylation): NonActive_ELK1 => Active_ELK1
   catalyst: Active_MAPK6
384. Regulation_of_MAPK7_on_ELK1_using_Phosphorylation (phosphorylation): NonActive_ELK1 => Active_ELK1
   catalyst: Active_MAPK7
385. Regulation_of_MAPK8_on_FOXO1_using_Phosphorylation (phosphorylation): NonActive_FOXO1 => Active_FOXO1
   catalyst: Active_MAPK8
386. Regulation_of_MAPK8_on_FOXO3_using_Phosphorylation (phosphorylation): NonActive_FOXO3 => Active_FOXO3
   catalyst: Active_MAPK8
387. Regulation_of_MAPK8_on_FOXO4_using_Phosphorylation (phosphorylation): NonActive_FOXO4 => Active_FOXO4
   catalyst: Active_MAPK8
388. Regulation_of_MAPK9_on_FOXO1_using_Phosphorylation (phosphorylation): NonActive_FOXO1 => Active_FOXO1
   catalyst: Active_MAPK9
389. Regulation_of_MAPK9_on_FOXO3_using_Phosphorylation (phosphorylation): NonActive_FOXO3 => Active_FOXO3
   catalyst: Active_MAPK9
390. Regulation_of_MAPK9_on_FOXO4_using_Phosphorylation (phosphorylation): NonActive_FOXO4 => Active_FOXO4
   catalyst: Active_MAPK9
391. Regulation_of_MAPK10_on_FOXO1_using_Phosphorylation (phosphorylation): NonActive_FOXO1 => Active_FOXO1
   catalyst: Active_MAPK10
392. Regulation_of_MAPK10_on_FOXO3_using_Phosphorylation (phosphorylation): NonActive_FOXO3 => Active_FOXO3
   catalyst: Active_MAPK10
393. Regulation_of_MAPK10_on_FOXO4_using_Phosphorylation (phosphorylation): NonActive_FOXO4 => Active_FOXO4
   catalyst: Active_MAPK10
394. Regulation_of_FGF6_on_FGFR1_using_Physical Interaction (conformational transition): NonActive_FGFR1 => Active_FGFR1
   catalyst: Active_FGF6
395. Regulation_of_FGF6_on_FGFR4_using_Physical Interaction (conformational transition): NonActive_FGFR4 => Active_FGFR4
   catalyst: Active_FGF6
396. Regulation_of_FGF6_on_FGFR2_using_Physical Interaction (conformational transition): NonActive_FGFR2 => Active_FGFR2
   catalyst: Active_FGF6
397. Regulation_of_FGF6_on_FGFR3_using_Physical Interaction (conformational transition): NonActive_FGFR3 => Active_FGFR3
   catalyst: Active_FGF6
398. Regulation_of_FGF3_on_FGFR1_using_Physical Interaction (conformational transition): NonActive_FGFR1 => Active_FGFR1
   catalyst: Active_FGF3
399. Regulation_of_FGF3_on_FGFR4_using_Physical Interaction (conformational transition): NonActive_FGFR4 => Active_FGFR4
   catalyst: Active_FGF3
400. Regulation_of_FGF3_on_FGFR2_using_Physical Interaction (conformational transition): NonActive_FGFR2 => Active_FGFR2
   catalyst: Active_FGF3
401. Regulation_of_FGF3_on_FGFR3_using_Physical Interaction (conformational transition): NonActive_FGFR3 => Active_FGFR3
   catalyst: Active_FGF3
402. Regulation_of_FGF5_on_FGFR1_using_Physical Interaction (conformational transition): NonActive_FGFR1 => Active_FGFR1
   catalyst: Active_FGF5
403. Regulation_of_FGF5_on_FGFR4_using_Physical Interaction (conformational transition): NonActive_FGFR4 => Active_FGFR4
   catalyst: Active_FGF5
404. Regulation_of_FGF5_on_FGFR2_using_Physical Interaction (conformational transition): NonActive_FGFR2 => Active_FGFR2
   catalyst: Active_FGF5
405. Regulation_of_FGF5_on_FGFR3_using_Physical Interaction (conformational transition): NonActive_FGFR3 => Active_FGFR3
   catalyst: Active_FGF5
406. Regulation_of_FGF2_on_FGFR1_using_Physical Interaction (conformational transition): NonActive_FGFR1 => Active_FGFR1
   catalyst: Active_FGF2
407. Regulation_of_FGF2_on_FGFR4_using_Physical Interaction (conformational transition): NonActive_FGFR4 => Active_FGFR4
   catalyst: Active_FGF2
408. Regulation_of_FGF2_on_FGFR2_using_Physical Interaction (conformational transition): NonActive_FGFR2 => Active_FGFR2
   catalyst: Active_FGF2
409. Regulation_of_FGF2_on_FGFR3_using_Physical Interaction (conformational transition): NonActive_FGFR3 => Active_FGFR3
   catalyst: Active_FGF2
410. Regulation_of_FGF1_on_FGFR1_using_Physical Interaction (conformational transition): NonActive_FGFR1 => Active_FGFR1
   catalyst: Active_FGF1
411. Regulation_of_FGF1_on_FGFR4_using_Physical Interaction (conformational transition): NonActive_FGFR4 => Active_FGFR4
   catalyst: Active_FGF1
412. Regulation_of_FGF1_on_FGFR2_using_Physical Interaction (conformational transition): NonActive_FGFR2 => Active_FGFR2
   catalyst: Active_FGF1
413. Regulation_of_FGF1_on_FGFR3_using_Physical Interaction (conformational transition): NonActive_FGFR3 => Active_FGFR3
   catalyst: Active_FGF1
414. Regulation_of_FGF4_on_FGFR1_using_Physical Interaction (conformational transition): NonActive_FGFR1 => Active_FGFR1
   catalyst: Active_FGF4
415. Regulation_of_FGF4_on_FGFR4_using_Physical Interaction (conformational transition): NonActive_FGFR4 => Active_FGFR4
   catalyst: Active_FGF4
416. Regulation_of_FGF4_on_FGFR2_using_Physical Interaction (conformational transition): NonActive_FGFR2 => Active_FGFR2
   catalyst: Active_FGF4
417. Regulation_of_FGF4_on_FGFR3_using_Physical Interaction (conformational transition): NonActive_FGFR3 => Active_FGFR3
   catalyst: Active_FGF4
418. Regulation_of_FGF20_on_FGFR1_using_Physical Interaction (conformational transition): NonActive_FGFR1 => Active_FGFR1
   catalyst: Active_FGF20
419. Regulation_of_FGF20_on_FGFR4_using_Physical Interaction (conformational transition): NonActive_FGFR4 => Active_FGFR4
   catalyst: Active_FGF20
420. Regulation_of_FGF20_on_FGFR2_using_Physical Interaction (conformational transition): NonActive_FGFR2 => Active_FGFR2
   catalyst: Active_FGF20
421. Regulation_of_FGF20_on_FGFR3_using_Physical Interaction (conformational transition): NonActive_FGFR3 => Active_FGFR3
   catalyst: Active_FGF20
422. Regulation_of_FGF10_on_FGFR1_using_Physical Interaction (conformational transition): NonActive_FGFR1 => Active_FGFR1
   catalyst: Active_FGF10
423. Regulation_of_FGF10_on_FGFR4_using_Physical Interaction (conformational transition): NonActive_FGFR4 => Active_FGFR4
   catalyst: Active_FGF10
424. Regulation_of_FGF10_on_FGFR2_using_Physical Interaction (conformational transition): NonActive_FGFR2 => Active_FGFR2
   catalyst: Active_FGF10
425. Regulation_of_FGF10_on_FGFR3_using_Physical Interaction (conformational transition): NonActive_FGFR3 => Active_FGFR3
   catalyst: Active_FGF10
426. Regulation_of_PAK7_on_MAP2K3_using_Phosphorylation (phosphorylation): NonActive_MAP2K3 => Active_MAP2K3
   catalyst: Active_PAK7
427. Regulation_of_PAK7_on_MAP2K6_using_Phosphorylation (phosphorylation): NonActive_MAP2K6 => Active_MAP2K6
   catalyst: Active_PAK7
428. Regulation_of_PAK4_on_MAP2K3_using_Phosphorylation (phosphorylation): NonActive_MAP2K3 => Active_MAP2K3
   catalyst: Active_PAK4
429. Regulation_of_PAK4_on_MAP2K6_using_Phosphorylation (phosphorylation): NonActive_MAP2K6 => Active_MAP2K6
   catalyst: Active_PAK4
430. Regulation_of_PAK1_on_MAP2K3_using_Phosphorylation (phosphorylation): NonActive_MAP2K3 => Active_MAP2K3
   catalyst: Active_PAK1
431. Regulation_of_PAK1_on_MAP2K6_using_Phosphorylation (phosphorylation): NonActive_MAP2K6 => Active_MAP2K6
   catalyst: Active_PAK1
432. Regulation_of_PAK2_on_MAP2K3_using_Phosphorylation (phosphorylation): NonActive_MAP2K3 => Active_MAP2K3
   catalyst: Active_PAK2
433. Regulation_of_PAK2_on_MAP2K6_using_Phosphorylation (phosphorylation): NonActive_MAP2K6 => Active_MAP2K6
   catalyst: Active_PAK2
434. Regulation_of_PAK6_on_MAP2K3_using_Phosphorylation (phosphorylation): NonActive_MAP2K3 => Active_MAP2K3
   catalyst: Active_PAK6
435. Regulation_of_PAK6_on_MAP2K6_using_Phosphorylation (phosphorylation): NonActive_MAP2K6 => Active_MAP2K6
   catalyst: Active_PAK6
436. Regulation_of_PAK3_on_MAP2K3_using_Phosphorylation (phosphorylation): NonActive_MAP2K3 => Active_MAP2K3
   catalyst: Active_PAK3
437. Regulation_of_PAK3_on_MAP2K6_using_Phosphorylation (phosphorylation): NonActive_MAP2K6 => Active_MAP2K6
   catalyst: Active_PAK3
438. Regulation_of_RHOA_on_PAK7_using_Physical Interaction (conformational transition): NonActive_PAK7 => Active_PAK7
   catalyst: Active_RHOA
439. Regulation_of_RHOA_on_PAK4_using_Physical Interaction (conformational transition): NonActive_PAK4 => Active_PAK4
   catalyst: Active_RHOA
440. Regulation_of_RHOA_on_PAK1_using_Physical Interaction (conformational transition): NonActive_PAK1 => Active_PAK1
   catalyst: Active_RHOA
441. Regulation_of_RHOA_on_PAK2_using_Physical Interaction (conformational transition): NonActive_PAK2 => Active_PAK2
   catalyst: Active_RHOA
442. Regulation_of_RHOA_on_PAK6_using_Physical Interaction (conformational transition): NonActive_PAK6 => Active_PAK6
   catalyst: Active_RHOA
443. Regulation_of_RHOA_on_PAK3_using_Physical Interaction (conformational transition): NonActive_PAK3 => Active_PAK3
   catalyst: Active_RHOA
444. Regulation_of_RAC3_on_PAK7_using_Physical Interaction (conformational transition): NonActive_PAK7 => Active_PAK7
   catalyst: Active_RAC3
445. Regulation_of_RAC3_on_PAK4_using_Physical Interaction (conformational transition): NonActive_PAK4 => Active_PAK4
   catalyst: Active_RAC3
446. Regulation_of_RAC3_on_PAK1_using_Physical Interaction (conformational transition): NonActive_PAK1 => Active_PAK1
   catalyst: Active_RAC3
447. Regulation_of_RAC3_on_PAK2_using_Physical Interaction (conformational transition): NonActive_PAK2 => Active_PAK2
   catalyst: Active_RAC3
448. Regulation_of_RAC3_on_PAK6_using_Physical Interaction (conformational transition): NonActive_PAK6 => Active_PAK6
   catalyst: Active_RAC3
449. Regulation_of_RAC3_on_PAK3_using_Physical Interaction (conformational transition): NonActive_PAK3 => Active_PAK3
   catalyst: Active_RAC3
450. Regulation_of_RAC2_on_PAK7_using_Physical Interaction (conformational transition): NonActive_PAK7 => Active_PAK7
   catalyst: Active_RAC2
451. Regulation_of_RAC2_on_PAK4_using_Physical Interaction (conformational transition): NonActive_PAK4 => Active_PAK4
   catalyst: Active_RAC2
452. Regulation_of_RAC2_on_PAK1_using_Physical Interaction (conformational transition): NonActive_PAK1 => Active_PAK1
   catalyst: Active_RAC2
453. Regulation_of_RAC2_on_PAK2_using_Physical Interaction (conformational transition): NonActive_PAK2 => Active_PAK2
   catalyst: Active_RAC2
454. Regulation_of_RAC2_on_PAK6_using_Physical Interaction (conformational transition): NonActive_PAK6 => Active_PAK6
   catalyst: Active_RAC2
455. Regulation_of_RAC2_on_PAK3_using_Physical Interaction (conformational transition): NonActive_PAK3 => Active_PAK3
   catalyst: Active_RAC2
456. Regulation_of_CDC42_on_PAK7_using_Physical Interaction (conformational transition): NonActive_PAK7 => Active_PAK7
   catalyst: Active_CDC42
457. Regulation_of_CDC42_on_PAK4_using_Physical Interaction (conformational transition): NonActive_PAK4 => Active_PAK4
   catalyst: Active_CDC42
458. Regulation_of_CDC42_on_PAK1_using_Physical Interaction (conformational transition): NonActive_PAK1 => Active_PAK1
   catalyst: Active_CDC42
459. Regulation_of_CDC42_on_PAK2_using_Physical Interaction (conformational transition): NonActive_PAK2 => Active_PAK2
   catalyst: Active_CDC42
460. Regulation_of_CDC42_on_PAK6_using_Physical Interaction (conformational transition): NonActive_PAK6 => Active_PAK6
   catalyst: Active_CDC42
461. Regulation_of_CDC42_on_PAK3_using_Physical Interaction (conformational transition): NonActive_PAK3 => Active_PAK3
   catalyst: Active_CDC42
462. Regulation_of_RAC1_on_PAK7_using_Physical Interaction (conformational transition): NonActive_PAK7 => Active_PAK7
   catalyst: Active_RAC1
463. Regulation_of_RAC1_on_PAK4_using_Physical Interaction (conformational transition): NonActive_PAK4 => Active_PAK4
   catalyst: Active_RAC1
464. Regulation_of_RAC1_on_PAK1_using_Physical Interaction (conformational transition): NonActive_PAK1 => Active_PAK1
   catalyst: Active_RAC1
465. Regulation_of_RAC1_on_PAK2_using_Physical Interaction (conformational transition): NonActive_PAK2 => Active_PAK2
   catalyst: Active_RAC1
466. Regulation_of_RAC1_on_PAK6_using_Physical Interaction (conformational transition): NonActive_PAK6 => Active_PAK6
   catalyst: Active_RAC1
467. Regulation_of_RAC1_on_PAK3_using_Physical Interaction (conformational transition): NonActive_PAK3 => Active_PAK3
   catalyst: Active_RAC1
468. Regulation_of_RHOD_on_PAK7_using_Physical Interaction (conformational transition): NonActive_PAK7 => Active_PAK7
   catalyst: Active_RHOD
469. Regulation_of_RHOD_on_PAK4_using_Physical Interaction (conformational transition): NonActive_PAK4 => Active_PAK4
   catalyst: Active_RHOD
470. Regulation_of_RHOD_on_PAK1_using_Physical Interaction (conformational transition): NonActive_PAK1 => Active_PAK1
   catalyst: Active_RHOD
471. Regulation_of_RHOD_on_PAK2_using_Physical Interaction (conformational transition): NonActive_PAK2 => Active_PAK2
   catalyst: Active_RHOD
472. Regulation_of_RHOD_on_PAK6_using_Physical Interaction (conformational transition): NonActive_PAK6 => Active_PAK6
   catalyst: Active_RHOD
473. Regulation_of_RHOD_on_PAK3_using_Physical Interaction (conformational transition): NonActive_PAK3 => Active_PAK3
   catalyst: Active_RHOD
474. Regulation_of_RHOU_on_PAK7_using_Physical Interaction (conformational transition): NonActive_PAK7 => Active_PAK7
   catalyst: Active_RHOU